TRIP11: pathway-derived functional interactions
Reactome functional interaction network. Organism: Homo sapiens.

- TRIP11 is functionally linked, without direction, to [same complex, shared input] ARF1.
- TRIP11 is functionally linked, without direction, to [same complex] IFT20.